MNXR131075: trans-1,2-dihydrobenzene-1,2-diol dehydrogenase

Reaction: ethyl 2-hydroxypropanoate + NADP(+) = H(+) + Ethyl pyruvate + NADPH
Mass and charge balanced.
Compounds:
- ethyl 2-hydroxypropanoate (MNXM125524; chebi:78321), C5H10O3, charge 0, SMILES CCOC(=O)C(C)O
- NADP(+) (MNXM5; chebi:58349), C21H25N7O17P3, charge -3, SMILES NC(=O)C1=CC=C[N+]([C@@H]2O[C@H](COP(=O)([O-])OP(=O)([O-])OC[C@H]3O[C@@H](N4C=NC5=C4N=CN=C5N)[C@H](OP(=O)([O-])[O-])[C@@H]3O)[C@@H](O)[C@H]2O)=C1
- H(+) (MNXM1; mnx:PROTON), H, charge 1, SMILES [H+]
- Ethyl pyruvate (MNXM52836; chebi:173421), C5H8O3, charge 0, SMILES CCOC(=O)C(C)=O
- NADPH (MNXM738702; chebi:57783), C21H26N7O17P3, charge -4, SMILES NC(=O)C1=CN([C@@H]2O[C@H](COP(=O)([O-])OP(=O)([O-])OC[C@H]3O[C@@H](N4C=NC5=C4N=CN=C5N)[C@H](OP(=O)([O-])[O-])[C@@H]3O)[C@@H](O)[C@H]2O)C=CC1
EC numbers: 1.3.1.20 (trans-1,2-dihydrobenzene-1,2-diol dehydrogenase)

The same reaction in each source database:
- SABIO-RK 12096: H+ + NADPH + Ethyl pyruvate = NADP+ + Ethyl lactate
